# POLR1B
Organism: Homo sapiens

Complexes listed under this subunit:
POLR1B-RRN3 complex: POLR1B, RRN3 [CORUM, Compleat; PMID 15558034]
NMI-POLR1B-RRN3 complex: NMI, POLR1B, RRN3 [CORUM, Compleat; PMID 15558034]